Effector pathways for PPARG in NSCLC
Activation and Molecular Targets of Peroxisome Proliferator-Activated Receptor-γ Ligands in Lung Cancer. Raphael A. Nemenoff, et al. PPAR Res. 2008;2008:156875. PMC2396386, Figure 2

Effector pathways for PPARγ in NSCLC. PPARγ can increase either expression of enzymatic activity of PTEN. This results in inhibition of Akt activation (pAkt), which may be involved in the growth inhibitory responses seen with PPARγ activation. Decreased Akt activity also can lead to decreased activity of the transcription factor NF-κB. NF-κB is a critical transcription factor in the production of proangiogenic and proinflammatory cytokines such as VEGF, IL-8. Decreased production of these factors would be expected to inhibit recruitment of inflammatory cells such as macrophages, and block tumor angiogenesis. PPARγ-mediated suppression of members of the Snail family of transcription factors, such as Snail, Zeb, or Twist, would lead to derepression of E-cadherin expression and promote the epithelial phenotype, leading to decreased migration and invasiveness. PPARγ-mediated suppression of COX-2 expression in NSCLC has been shown by several investigators. This would result in decreased PGE2 production, which will impact growth. TZDs can inhibit PGE2 production through a PPARγ-independent pathway involving induction of 15-hydroxyprostaglandin dehydrogenase (PGDH). Pathways indicated in green are increased or activated by PPAR, while those in red represent pathways that are inhibited or repressed.
